Curated chemical-gene interactions, Comparative Toxicogenomics Database
Organism: Chilo suppressalis

The compound results in increased activity of protein:
- OCTBETA2R (PMID 22786641)

Interactions in context:
- Chlorpromazine inhibits the reaction [[the compound results in increased activity of OCTBETA2R protein] which results in increased abundance of Cyclic AMP] (PMID 22786641)
- Mianserin inhibits the reaction [[the compound results in increased activity of OCTBETA2R protein] which results in increased abundance of Cyclic AMP] (PMID 22786641)
- [the compound results in increased activity of OCTBETA2R protein] which results in increased abundance of Cyclic AMP (PMID 22786641)
- Phentolamine inhibits the reaction [[the compound results in increased activity of OCTBETA2R protein] which results in increased abundance of Cyclic AMP] (PMID 22786641)
- the compound binds to and affects the activity of TYRR protein (PMID 23129510)

Compound: Octopamine (MeSH D009655)
